SYF2: pathway-derived functional interactions
Reactome functional interaction network. Organism: Homo sapiens.

- SYF2 acts on [catalysis, same complex, shared input] C9ORF78, CACTIN, CWF19L2, DDX41, DHX8, FAM32A, FAM50A, GCFC2, LENG1, NKAP, PRKRIP1, PRPF18, SDE2, SLU7, STEEP1, TFIP11.
- SYF2 acts on and is acted on by [catalysis, same complex, shared input] DHX15.
- SYF2 is acted on by [catalysis, same complex, shared input] ACIN1, ALYREF, AQR, BCAS2, BUD31, CCDC12, CDC40, CDC5L, CHERP, CRNKL1, CTNNBL1, CWC15, CWC22, DDX39B, DDX46, DDX5, EFTUD2, EIF4A3, FUS, GTF2F1, GTF2F2, HNRNPA1, HNRNPA2B1, HNRNPA3, HNRNPC, HNRNPD, HNRNPF, HNRNPH1, HNRNPH2, HNRNPK, HNRNPL, HNRNPM, HNRNPR, HNRNPU, HSPA8, ISY1, MTREX, NCBP1, NCBP2, PCBP1, PCBP2, PHF5A, PLRG1, PNN, POLR2A, POLR2B, POLR2C, POLR2D, POLR2E, POLR2F, POLR2G, POLR2H, POLR2I, POLR2J, POLR2K, POLR2L, PPIE, PPIL1, PPIL2, PPIL3, PQBP1, PRCC, PRPF19, PRPF8, PTBP1, PUF60, RBM10, RBM17, RBM22, RBMX, RNPS1, SAP18, SMNDC1, SNRNP200, SNRNP40, SNRPA1, SNRPB, SNRPB2, SNRPD1, SNRPD2, SNRPD3, SNRPE, SNRPF, SNRPG, SNRPN, SNW1, SRRM1, SRRM2, SRRT, SRSF1, SRSF10, SRSF11, SRSF12, SRSF2, SRSF3, SRSF4, SRSF5, SRSF6, SRSF7, SRSF8, SRSF9, TRA2B, U2SURP, WBP11, XAB2, YBX1, ZNF830.
- SYF2 is acted on by [catalysis, shared input] BUD13, CWC27, DDX42, DHX16, GPKOW, MFAP1, RBMX2, RNF113A, SF3A1, SF3A2, SF3A3, SF3B1, SF3B2, SF3B3, SF3B4, SF3B5, SF3B6, SNIP1.
- SYF2 is functionally linked, without direction, to [same complex, shared input] CASC3, CWC25, DHX35, DHX38, GPATCH1, MAGOH, MAGOHB, NSRP1, PPIG, PPIL4, PPWD1, RBM8A, UPF3B, WDR70, YJU2.